Relations of Homo sapiens ACVR1B in PhosphoSitePlus, through Pathway Commons

ACVR1B controls phosphorylation of TDP2 [PMID 18039968].